Caption: Crosstalk of Notch and Wnt in epithelial homeostasis and HPV-modulated homeostasis. A) Notch and Wnt regulate one another to achieve Wnt-ON/Notch-OFF or Notch-ON/Wnt-OFF states. For Wnt-ON/Notch-OFF, Dishevelled interacts with Notch1 and inhibition of NICD-dependent transcription of Notch target genes leads to loss of p53. Loss of p53 subsequently enables accumulation and activation of β-catenin. For Notch-ON/Wnt-OFF, the Notch1 receptor sequesters β-catenin at the membrane. Moreover, NICD can form a complex with β-catenin and CSL in the nucleus to deactivate β-catenin. p53-dependent activation of Notch and inhibition of β-catenin induces the cell to commit to differentiation [99,104,105]. B) HPV's modulation on the crosstalk between Notch and Wnt depends on mutual effectors in the pathways. High-risk E6 degrades p53 which has an activating function on Notch1 and inhibitory function on β-catenin. High-risk E6 also binds to and stabilizes Dishevelled which inhibits Notch1 and activates Wnt by inhibiting the Axin destruction complex. The role of E7 and its cooperative effects with E6 on the crosstalk remain to be well-characterized [108,109]. C) Table summarizes the interactions of Notch & Wnt components, including p53 and Dishevelled, with Alpha- and Beta- HPV E6 and E7
Paper: Modulation of epithelial homeostasis by HPV using Notch and Wnt. June See Chong, et al. Tumour Virus Res. 2024 Dec;18(NA). PMC11617312, F4
Pathway figure: Crosstalk of Notch and Wnt in epithelial homeostasis and HPV-modulated homeostasis
